Reaction: Lysophosphatidyl ethanolamine(plasmodium,C18:1) + H2O = glycerophosphatidylethanolamine + (9Z)-octadecenoate
Not balanced or not checked.

The same reaction in each source database:
- BiGG: Sn-Glycero-3-phosphoethanolamine + H+ + Octadecenoate (n-C18:1) = H2O H2O + Lysophosphatidyl ethanolamine(plasmodium,C18:1)

Names: Lysophospholipase(lysophosphatidyl ethanolamine,C18:1)

Source identifiers: BiGG LPASE_2_18_1
MetaNetX MNXR159225
